Organism: Homo sapiens
Assembly: Heterodimer

Components:
MAF (Transcription factor Maf, UniProt O75444), 1 copy
BACH2 (Transcription regulator protein BACH2, UniProt Q9BYV9), 1 copy

Evidence: biological system reconstruction evidence based on paralogy evidence used in manual assertion (ECO:0005546)
References: PMID 23661758, PMID 27052415, PMID 28186491

Complex: bZIP transcription factor complex, BACH2-MAF
Complex Portal accession: CPX-2483

Transcription factor complex which binds to a specific DNA consensus sequence to regulate transcription. The DNA recognition sequence depends on the composition of the bZIP dimer with the complex either binding to the preferred region of one of the partners or to a novel bZIP cognate site. Acts as a transcriptional repressor binding to the MARE (Maf recognition element) site in gene promoters during specific stages of B-cell development and in neuronal cells.

Properties: Dimerization is mediated by the basic leucine-zipper (bZIP) 60-80 amino acid domain, consisting of a highly conserved DNA binding basic region and a more diversified leucine zipper dimerization region. The latter domain adopts an alpha helical structure where leucine, or leucine-like, side chains line up on the same side of the helix and interact with the alpha helix of the leucine zipper of the other family member to enable dimer formation. DNA binding specificity appears to be linked to low-affinity binding sites which guide transcription factors to their cognate target sites.

Gene Ontology: negative regulation of transcription by RNA polymerase II (GO:0000122); RNA polymerase II transcription regulatory region sequence-specific DNA binding (GO:0000977); DNA-binding transcription repressor activity, RNA polymerase II-specific (GO:0001227); nucleus (GO:0005634); RNA polymerase II transcription regulator complex (GO:0090575)